CACNA2D2 (Homo sapiens): relations recorded in Comparative Toxicogenomics Database
Pathway Commons computed the links between genes from records about chemicals. Many just mean that two genes share a chemical or a treatment in the cited papers.

CACNA2D2 has its expression controlled by ESR2 [PMID 20404318]; NOG [PMID 27188386].
CACNA2D2 has its state changed by SLC7A5 [PMID 11687876, 14660671, 27818298].
CACNA2D2 is affected by 17beta-estradiol [PMID 20404318]; Arsenic Trioxide [PMID 15761015]; Copper [PMID 30911355]; Licochalcone B [PMID 33647349]; N(alpha)-methyl-L-tryptophan [PMID 31054353]; Vanadium [PMID 19000753]; acrylamide [PMID 32763439]; aflatoxin B1 [PMID 30157460]; asbestos [PMID 21563230]; benzo[a]pyrene [PMID 27901495, 30157460]; benzo[e]pyrene [PMID 30157460]; bis(2-ethylhexyl) phthalate [PMID 31163220]; caffeine [PMID 35688186]; carbamazepine [PMID 25979313]; chelator [PMID 30911355]; cyclosporin A [PMID 27989131]; daunorubicin [PMID 26537877, 28940058]; dorsomorphin [PMID 27188386]; doxorubicin [PMID 26537877, 28940058]; gabapentin; methapyrilene [PMID 30157460]; mitoxantrone [PMID 26537877, 28940058]; phenylmercury acetate [PMID 26272509, 27188386]; propanal [PMID 26079696]; rotenone [PMID 29955902].
CACNA2D2 is affected by silicon dioxide [PMID 25895662]; thapsigargin [PMID 22378314]; tunicamycin [PMID 22378314]; valproic acid [PMID 29154799].